MNXR130256: sortase A

Reaction: 2-Aminobenzoyl-LPETGG-diaminopropionic acid(dinitrophenyl)-NH2 (MNXM164114) + pentaglycine (MNXM73178) = GG-diaminopropionic acid(dinitrophenyl)-NH2 (MNXM164797) + 2-Aminobenzoyl-LPETGGGGG (MNXM165813)
Not balanced or not checked.
Compounds:
- 2-Aminobenzoyl-LPETGG-diaminopropionic acid(dinitrophenyl)-NH2 (MNXM164114; sabiorkM:26215)
- pentaglycine (MNXM73178; chebi:114248), C10H17N5O6, charge 0, SMILES NCC(=O)NCC(=O)NCC(=O)NCC(=O)NCC(=O)O
- GG-diaminopropionic acid(dinitrophenyl)-NH2 (MNXM164797; sabiorkM:26216)
- 2-Aminobenzoyl-LPETGGGGG (MNXM165813; sabiorkM:26217)
EC numbers: 3.4.22.70 (sortase A)

The same reaction in each source database:
- SABIO-RK 11105: 2-Aminobenzoyl-LPETGG-diaminopropionic acid(dinitrophenyl)-NH2 + Pentaglycine = GG-diaminopropionic acid(dinitrophenyl)-NH2 + 2-Aminobenzoyl-LPETGGGGG
